One subsystem of OptFlux repository model iMA871, a genome-scale metabolic model of an organism that the file does not name: 1 reaction.

reaction | equation | compartment | EC | gene rule | PMID
Artificial reaction | 0.25 Cerebrin 2(comp. A) + 0.25 Cerebrin 2(comp. C) + 0.25 Cerebrin 2(comp. B) + 0.25 Cerebrin 2(comp. D) → Cerebrin 2_C37H74NO3 | cytoplasm | - | - | -

Subsystem: Biosynthesis of Cerebrin 7